Iron-sulfur cluster biosynthesis in Danio rerio (Zebrafish) (Brachydanio rerio)

Class: Cofactor biosynthesis

Member: LYR motif-containing protein 4, gene lyrm4, UniProt B8JLQ0
  Location: Mitochondrion. Nucleus
  Function: Required for nuclear and mitochondrial iron-sulfur protein biosynthesis.
